PPP2CB (protein phosphatase 2, catalytic subunit, beta isozyme)
Signalling relations curated in SPIKE. Organism: Homo sapiens.

- Member of: PPP2 (family); PPP2 catalitic (family); PP2A-C (family)
- Interacts with: PPP4C (Y2H) [PMID 17145710, 17353931]; PPP2R1A [PMID 15936019]; STK24 (Y2H) [PMID 17145710, 17353931]; ANXA2 (IP) [PMID 17353931]; VIL1 (IP) [PMID 17353931]; TLX1 [PMID 9009195]; PABPC4 (IP) [PMID 17353931]; CSH1 (Y2H) [PMID 17145710]; TFE3 (Y2H) [PMID 17145710]; TRAF6 (Y2H) [PMID 17145710]; EIF6 (Y2H) [PMID 17145710]; CCNA1 (Y2H) [PMID 17145710]; RASGRP1 (IP) [PMID 17353931]; IKBKE (Y2H) [PMID 17145710]; ARRB1 (IP) [PMID 17620599]; KRT18 (IP) [PMID 17353931]; MCC (Y2H) [PMID 17145710]; ARRB2 (IP) [PMID 17620599]; MAGEA6 (IP) [PMID 17353931]; ANXA1 (IP) [PMID 17353931]; HLA-B (Y2H) [PMID 17145710]; S100A8 (IP) [PMID 17353931]